SDC4 (syndecan 4)
Signalling relations curated in SPIKE. Organism: Homo sapiens.

Downstream: SDC4 activates (+) DVL1 by physical interaction. Xenopus
Zebrafish [Munoz 2006, PMID 16604063] [Matthews 2008, PMID 18403410]
Interacts with: DVL1 [PMID 16604063, 18403410]; MDK (IP) [PMID 16713569]; GIPC1 (IP) [PMID 10911369]; TGFB1I1 (IP) [PMID 16713569]